SynGO synapse annotation of Rpl6
GO-CAM causal activity model. Organism: Mus musculus.
Rationale: 14/5/2018 Pim rule: NAS_CPLX_2 rationale: Polyribosomes are present in dendritic spines (PMID:12165474, electron microscopy). The ribosome is the central holoenzyme in the process of "translation (GO:0006412)". RL6 is a generally accepted constituent of the ribosome that together with other ribosomal subunits contributes to the intrinsic activity of the ribosomal complex.. No functions of RL6 are known independent from the ribosomal complex. Inference to term "translation (GO:0006412)" occurs_in "postsynapse (GO:0098794:)" is trivial. C_ref CC: PMID:12165474 (dendritic spine head) P_inf CC: SynGO ID #607 P_inf CC additional: - Bayes et al.(2012), PMID:23071613, TableS1, prep:psd - Distler et al.(2014), PMID:25211037, Table S1, prep:synapse - Collins et al.(2006), PMID:16635246, consensus, prep:psd Complex membership: RL6 protein is a fixed member of the 60S ribosomal subunit complex. - Shown in crystal structure (PMID:28138070, see Fig.1, name: el6) - GO annotations to "structural constituent of ribosome (GO:0003735)" (ISO and IEA). Experimental description: Here we present a large-scale proteomic analysis of the postsynaptic proteome (PSP) of mouse brain. p.17

Annotated activities:
1. activity of Rpl6 [PMID 16635246]
   part of: translation at postsynapse [PMID 16635246]

Gene products: Rpl6